# chaperonin-containing T-complex
Organism: Homo sapiens
Source: HumanCellMap, localization

Members (21):
- CCT2, CCT3, CCT4, CCT5, CCT6A, CCT6B, CCT8, DCTN1, LPIN3, MLLT11, NOB1, PDCL3, PDRG1, PFDN2, PFDN5, PFDN6, PPP4R1, TCP1, TWF2, TXNDC9, VBP1